Left side:
- butan-1-ol: CHEBI:28885; formula C4H10O, charge 0; SMILES CCCCO
- acetyl-CoA [acetyl-CoA(4−)]: CHEBI:57288; formula C23H34N7O17P3S, charge -4; SMILES CC(=O)SCCNC(=O)CCNC(=O)[C@H](O)C(C)(C)COP(=O)([O-])OP(=O)([O-])OC[C@H]1O[C@@H](n2cnc3c(N)ncnc32)[C@H](O)[C@@H]1OP(=O)([O-])[O-]
Right side:
- butyl acetate: CHEBI:31328; formula C6H12O2, charge 0; SMILES CCCCOC(C)=O
- CoA [coenzyme A(4−)]: CHEBI:57287; formula C21H32N7O16P3S, charge -4; SMILES CC(C)(COP(=O)([O-])OP(=O)([O-])OC[C@H]1O[C@@H](n2cnc3c(N)ncnc32)[C@H](O)[C@@H]1OP(=O)([O-])[O-])[C@@H](O)C(=O)NCCC(=O)NCCS
Reaction SMILES (left to right): CCCCO.CC(=O)SCCNC(=O)CCNC(=O)[C@H](O)C(C)(C)COP(=O)([O-])OP(=O)([O-])OC[C@H]1O[C@@H](N2C=NC3=C2N=CN=C3N)[C@H](O)[C@@H]1OP(=O)([O-])[O-]>>CCCCOC(C)=O.CC(C)(COP(=O)([O-])OP(=O)([O-])OC[C@H]1O[C@@H](N2C=NC3=C2N=CN=C3N)[C@H](O)[C@@H]1OP(=O)([O-])[O-])[C@@H](O)C(=O)NCCC(=O)NCCS
Status: approved, chemically balanced.

Enzymes curated in Swiss-Prot (5 proteins, 4 organisms):
- Actinidia deliciosa (Kiwi): AT9, Alcohol acyltransferase 9 (P0DO25; physiological direction left-to-right; experimental; PMID:21450321)
- Actinidia eriantha (Velvet vine) (Actinidia fulvicoma var. lanata): AT9, Alcohol acyltransferase 9 (A0A068BIF1; physiological direction left-to-right; experimental; PMID:21450321)
- Malus domestica (Apple) (Pyrus malus): AAT1GSA, Alcohol acyl transferase 1 allele GSa (A0A498KFL4; physiological direction left-to-right; experimental; PMID:24661745); AAT1RGA, Alcohol acyl transferase 1 allele RGa (Q64FJ6; physiological direction left-to-right; experimental; PMID:15955071, PMID:24661745)
- Actinidia chinensis var. chinensis (Chinese soft-hair kiwi): AT9, Alcohol acyltransferase 9 (A0A2R6PLK2; physiological direction left-to-right; by similarity)

Literature: PMID:19691320, PMID:21450321, PMID:24661745, PMID:15955071

These participants make up RHEA:64632: butan-1-ol + acetyl-CoA = butyl acetate + CoA
Gene Ontology function: GO:0004026 alcohol O-acetyltransferase activity
Cross-references: MetaCyc RXN-12362
Specific form of: an aliphatic alcohol + acetyl-CoA = an acetyl ester + CoA (RHEA:17229)
